Organism: Homo sapiens

Regulation collected from pathway and interaction resources:
1. AR (Androgen receptor) regulates transcription of [this gene product] [HTRIdb; PMID 20610535]

Intercellular roles and location: intracellular, receptor

Target: CA5A
Identifier: P35218
Protein name: Carbonic anhydrase 5A, mitochondrial